# Azilsartan and amlodipine besilate
KEGG drug D10524
Also called: Zacras (TN)

Properties:
Component: Azilsartan, Amlodipine besilate

Efficacy:
Antihypertensive

Metabolism:
Enzyme: CYP3A4

Class:
Cardiovascular agent
DG01925  Renin-angiotensin system inhibitor
DG03231  Antihypertensive
Metabolizing enzyme substrate
DG01633  CYP3A/CYP3A4 substrate
DG02913  CYP3A4 substrate

Classification:
Therapeutic category of drugs in Japan > 2  Agents affecting individual organs > 21  Cardiovascular agents > 214  Antihypertensives > 2149  Others
Drug groups > Cardiovascular agent > DG01925  Renin-angiotensin system inhibitor
Drug groups > Cardiovascular agent > DG03231  Antihypertensive
Drug groups > Metabolizing enzyme substrate > DG01633  CYP3A/CYP3A4 substrate > DG02913  CYP3A4 substrate
Drug metabolizing enzymes and transporters [br08309.html] > Drug metabolizing enzymes

Comment:
Anmlodipine is metabolized by CYP3A4.
Therapeutic category: 2149
Product: D10524<JP>

Cross-references:
PubChem: 254741486
